Relations of Homo sapiens CYP2C8 in Comparative Toxicogenomics Database, through Pathway Commons
Pathway Commons computed the links between genes from records about chemicals. Many just mean that two genes share a chemical or a treatment in the cited papers.

CYP2C8 catalyses a step that follows the step catalysed by ALB [PMID 17618427]; ALDH1A1 [PMID 10874126, 27793605]; ALDH1A2 [PMID 10862743, 10874126, 12547725, 16166285, 16368932, 16818722 and 4 more]; ALDH1A3 [PMID 10874126, 16207763, 16836633, 17473173, 17526768, 18831967 and 1 more]; CYP1A1 [PMID 28478157, 31629065]; CYP1A2 [PMID 28478157, 31629065]; CYP1B1 [PMID 28478157, 31629065]; CYP26A1 [PMID 10874126, 18059332]; CYP26B1 [PMID 10874126, 29379198]; CYP2A13 [PMID 28478157, 31629065]; CYP2A6 [PMID 28478157, 31629065]; CYP2B6 [PMID 28478157, 31629065]; CYP2C18 [PMID 28478157, 31629065]; CYP2C19 [PMID 28478157, 31629065]; CYP2C9; CYP2D6 [PMID 28478157, 29285606, 31629065]; CYP2E1 [PMID 28478157, 31629065]; CYP3A4 [PMID 28478157, 31629065]; CYP3A5 [PMID 28478157, 31629065]; CYP3A7 [PMID 28478157, 31629065]; ESR1 [PMID 27273787]; HCAR2 [PMID 10874126, 16386710]; HCAR3 [PMID 10874126, 16386710]; HMOX1 [PMID 10874126, 21660147]; MED25 [PMID 27273787].
CYP2C8 catalyses a step that follows the step catalysed by PPARG [PMID 10874126]; PTGDS [PMID 10874126, 16386710]; PTGS1 [PMID 10874126, 16386710]; RDH10 [PMID 10874126, 16982809]; SDR16C5 [PMID 10874126, 27793605]; SLC22A6 [PMID 12388633, 15289789, 15606441, 18694831]; SLC22A9 [PMID 12388633, 15289789, 15606441, 18694831]; SLCO2B1 [PMID 15716363, 19285480]; SULT1A1 [PMID 29285606, 30120701].
CYP2C8 catalyses a step that precedes the step catalysed by AKR1B1 [PMID 10510318, 33253783]; CYP26A1 [PMID 10874126, 12091498, 25492813]; CYP2C9 [PMID 15155557, 17286541, 28478157, 31629065]; CYP2D6 [PMID 15155557, 17286541, 28478157, 31629065]; CYP3A4 [PMID 15155557, 17286541, 28478157, 31629065]; EPHX1 [PMID 15692831, 15915352]; GSTA2 [PMID 15155557, 17286541, 28478157, 31629065]; GSTA4 [PMID 15155557, 17286541, 28478157, 31629065]; GSTM2 [PMID 15155557, 17286541, 28478157, 31629065]; GSTM4 [PMID 15155557, 17286541, 28478157, 31629065]; GSTP1 [PMID 15155557, 17286541, 28478157, 31629065]; NQO1 [PMID 15155557, 17286541, 28478157, 29281794, 31629065]; NQO2 [PMID 15155557, 17286541, 28478157, 29281794, 31629065]; TGFB1 [PMID 12675279, 28694203].
CYP2C8 changes the state of ALB [PMID 15915352, 28562019]; BID [PMID 16243959, 20138029]; CASP3 [PMID 15155557, 16243959, 17286541, 28478157, 30871965, 31629065]; CYP1A2 [PMID 16243959, 32278787]; ESR2 [PMID 16243959, 22989670]; GSTP1 [PMID 15915352, 28562019]; MAPK1 [PMID 31629065]; MAPK3 [PMID 31629065]; MAPK8 [PMID 31629065]; PARP1 [PMID 16243959, 30871965]; PTK2 [PMID 16243959, 16699520]; RARG [PMID 10874126, 30639747]; RXRA [PMID 10874126, 30639747]; THRB [PMID 16243959, 18584933]; TOP2A [PMID 16243959, 22218491].
CYP2C8 controls consumption of 4-[(1E)-1,2-diphenylbut-1-en-1-yl]phenol [PMID 29285606]; 4-isopropylphenol [PMID 23470418]; Auriculasin [PMID 31515991]; Bufuralol [PMID 9429232]; Hypaconitine [PMID 21550385]; Muscarinic Agonists [PMID 16041192]; N,N-Didesmethyltamoxifen [PMID 29285606]; N-Desmethyltamoxifen [PMID 29285606]; Neferine [PMID 25451576]; Rosiglitazone [PMID 12464242, 17178266, 19129086, 19903187, 21245287]; Sudan I [PMID 17159775]; Thiocoraline [PMID 15122071]; Zopiclone [PMID 12464242]; aconitine [PMID 19445523, 21277363]; afimoxifene [PMID 29285606]; all-trans-retinoic acid [PMID 10874126, 12464242, 15933212]; almotriptan [PMID 12642466]; aminophenazone [PMID 26763401]; amiodarone [PMID 15716363]; amodiaquine [PMID 12920490, 15155557, 15601807, 15626586, 17286541, 17565714 and 5 more]; arachidonic acid [PMID 12675279]; bisphenol A [PMID 23470418]; bisphenol F [PMID 23470418]; bromfenac [PMID 31815452]; buprenorphine [PMID 16010532].
CYP2C8 controls consumption of carbamazepine [PMID 10907977, 12464242, 15286053, 15915352]; carfentanil [PMID 33652071]; cerivastatin [PMID 12464242, 15365880, 15716363]; chloroquine [PMID 12756207, 12920490, 12967198, 17286541, 19560616]; cinitapride [PMID 17437965]; clopidogrel [PMID 19170597]; clozapine [PMID 18809730, 27320963]; cumene hydroperoxide [PMID 17478480]; cyclosporin A [PMID 7870052]; dapsone [PMID 17286541]; domperidone [PMID 15327587]; doxorubicin [PMID 34801851]; felbamate [PMID 35786679]; ibuprofen [PMID 15289789, 15606441, 18694831]; imatinib methanesulfonate [PMID 20977456]; lansoprazole [PMID 7870052, 8627562]; masitinib [PMID 36048877]; methoxychlor [PMID 12167570, 12433799]; montelukast [PMID 19309152]; mycophenolic acid [PMID 15570183]; nicardipine [PMID 15863898]; paclitaxel [PMID 9842986, 12401345, 12464242, 15716363, 15901749, 15933212 and 7 more]; parathion [PMID 12669189]; phencyclidine [PMID 16782764]; pioglitazone [PMID 15900286].
CYP2C8 controls consumption of sulfadiazine [PMID 15843491]; tamoxifen [PMID 29285606]; tetrachloroethene [PMID 11684365]; ticlopidine [PMID 19170597]; tolbutamide [PMID 15843491]; torasemide [PMID 15304522]; triflumuron [PMID 31082524]; trimethoprim [PMID 12464242]; troglitazone [PMID 19356091]; vanoxerine [PMID 11502731, 19445523]; zopiclone [PMID 12464242].
CYP2C8 controls production of 1,4-naphthoquinone [PMID 16243959]; 1-naphthol [PMID 16243959]; 14,15-Epoxy-5,8,11-eicosatrienoic acid [PMID 12675279]; 6-hydroxypaclitaxel [PMID 9842986, 12401345]; Clozapine N-oxide [PMID 27320963]; Desethylchloroquine [PMID 12756207, 12967198]; N-desmethylclozapine [PMID 18809730]; all-trans-4-hydroxyretinoic acid [PMID 10874126]; all-trans-4-oxoretinoic acid [PMID 10874126]; carbamazepine-10,11-epoxide [PMID 15915352]; glyoxal [PMID 33253783]; trans-1,2-dihydronaphthalene-1,2-diol [PMID 16243959].
CYP2C8 has its expression controlled by MIR21 [PMID 28193462].
CYP2C8 is affected by 17alpha-ethynylestradiol [PMID 15601807]; 17beta-estradiol [PMID 20106945]; 2,3,7,8-tetrachlorodibenzodioxine [PMID 20106945]; 2,8-bis-Trifluoromethyl-4-quinoline carboxylic acid [PMID 25313206]; 4-Hydroxy-N-desmethyltamoxifen [PMID 29285606]; AB-Fubinaca [PMID 33050066]; Aroclor 1254 [PMID 17851650]; Candesartan cilexetil [PMID 15601807]; Clofop [PMID 15771232]; Dihydrotanshinone I [PMID 29689254]; Licochalcone A [PMID 26100226]; MeIQx [PMID 20816883]; N,N-diethyl-m-toluamide [PMID 27091632]; O-methyleugenol [PMID 32234424]; Phenelzine [PMID 15304522]; Resveratrol [PMID 30394306]; Rosiglitazone [PMID 12642470, 31233785]; Salmeterol xinafoate [PMID 15601807]; Salvianolic acid A [PMID 29689254]; Salvianolic acid C [PMID 29689254]; Senkirkine [PMID 26100227]; Tanshinone I [PMID 29689254]; Thioctic Acid [PMID 24120545]; Thyroxine [PMID 15601807]; Verapamil [PMID 15304522].
CYP2C8 is affected by afimoxifene [PMID 29285606]; aflatoxin B1 [PMID 20106945, 22100608, 27153756]; amiodarone [PMID 15304522]; amodiaquine [PMID 15771232]; amoxicillin [PMID 26763401]; benzo[a]pyrene [PMID 32234424]; bezafibrate [PMID 29960002]; bis(2-ethylhexyl) phthalate [PMID 34801851]; bisphenol A [PMID 10784435]; butyric acid [PMID 30439556]; camptothecin [PMID 29356861]; carbamazepine [PMID 17112801]; chenodeoxycholic acid [PMID 27174168, 33819548]; clofibric acid [PMID 15771232]; clotrimazole [PMID 15601807, 33775687]; cocaine [PMID 16188404]; cyclosporin A [PMID 20106945]; cylindrospermopsin [PMID 30905859]; cypermethrin [PMID 22310298]; dabrafenib [PMID 34780725]; deltamethrin [PMID 22310298]; deoxycholic acid [PMID 33819548]; dexamethasone [PMID 15933212, 19118567]; diosmetin [PMID 28867436]; felodipine [PMID 15601807, 28119166].
CYP2C8 is affected by fenitrothion [PMID 20183062]; fenofibrate [PMID 15601807, 25572481, 29960002]; fenvalerate [PMID 22310298]; fipronil [PMID 27091632]; flavonolignan [PMID 28457856]; fluoxetine [PMID 15304522]; gemfibrozil [PMID 15771232, 15900286, 16042675, 29960002]; glycochenodeoxycholic acid [PMID 33819548]; glycocholic acid [PMID 33819548]; glycodeoxycholic acid [PMID 33819548]; irbesartan [PMID 15601807]; isoniazide [PMID 15304522]; ketoconazole [PMID 14709627, 15601807, 24120545]; loratadine [PMID 15601807]; lovastatin [PMID 15601807]; medroxyprogesterone [PMID 15601807]; methyltestosterone [PMID 27344345]; mometasone furoate [PMID 15601807]; montelukast [PMID 15601807, 16670899, 17994679, 19328226, 19853591, 21336516 and 2 more]; naphthalene [PMID 20500019]; nicardipine [PMID 15863898]; nifedipine [PMID 15601807]; nortriptyline [PMID 15304522]; obeticholic acid [PMID 27939613]; oxybutynin [PMID 15601807].
CYP2C8 is affected by paracetamol [PMID 29067470, 33819548]; pazopanib [PMID 29356861]; perfluorooctane-1-sulfonic acid [PMID 21964418, 27153767, 32588087]; phenobarbital [PMID 19118567, 22310298, 35881160]; pimecrolimus [PMID 29356861]; pioglitazone [PMID 12642470, 31233785]; piperacillin [PMID 26763401]; pirinixic acid [PMID 29960002]; probenecid [PMID 15915352]; progesterone [PMID 22837389]; quercetin [PMID 12967198, 15155557, 15601807, 24120545, 29689254, 31515991]; raloxifene hydrochloride [PMID 15601807]; rifampicin [PMID 12040753, 15771232, 15933212, 17954527, 19118567, 22126990 and 3 more]; ritonavir [PMID 15601807]; satraplatin [PMID 24882083]; silibinin [PMID 28457856]; silicon dioxide [PMID 25895662]; simvastatin [PMID 15601807]; sitaxentan [PMID 23721565]; sodium arsenite [PMID 29301061, 34032870]; sorafenib [PMID 33556367]; spironolactone [PMID 15601807]; sporidesmin A [PMID 28193462]; sulfinpyrazone [PMID 12464242]; tamoxifen [PMID 15601807, 29285606].
CYP2C8 is affected by torasemide [PMID 15304522]; trans-cinnamic acid [PMID 15072549]; tranylcypromine [PMID 24120545]; trimethoprim [PMID 15570183]; troglitazone [PMID 12642470, 25572481, 28973697]; tryptamines [PMID 26599973]; valproic acid [PMID 29501571]; zafirlukast [PMID 15601807, 16670899].
CYP2C8 is in a complex with AHR; NR1I2; NR1I3; NR3C1.